Enzyme: staphyloferrin B synthase
EC 6.3.2.56
Class: Ligases > Forming carbon-nitrogen bonds > Acid-D-amino-acid ligases (peptide synthases)
Systematic name: 2-[(L-alanin-3-ylcarbamoyl)methyl]-3-(2-aminoethylcarbamoyl)-2-hydroxypropanoate:2-oxoglutarate ligase (staphyloferrin B-forming)
Also called: sbnC (gene name)

[Reaction]
  ATP + 2-[(L-alanin-3-ylcarbamoyl)methyl]-3-(2-aminoethylcarbamoyl)-2-hydroxypropanoate + 2-oxoglutarate = AMP + diphosphate + staphyloferrin B

[Reactions in KEGG]
  ATP + 2-[(L-Alanin-3-ylcarbamoyl)methyl]-3-(2-aminoethylcarbamoyl)-2-hydroxypropanoate + 2-Oxoglutarate <=> AMP + Diphosphate + Staphyloferrin B (R12312)

[Substrates]
  ATP; 2-[(L-alanin-3-ylcarbamoyl)methyl]-3-(2-aminoethylcarbamoyl)-2-hydroxypropanoate; 2-oxoglutarate

[Products]
  AMP; diphosphate; staphyloferrin B

[Pathways]
  Biosynthesis of various other secondary metabolites (map00997)
  Metabolic pathways (map01100)
  Biosynthesis of secondary metabolites (map01110)

[Comment]
  Requires Mg2+. The enzyme, characterized from the bacterium Staphylococcus aureus, catalyses the last step in the biosynthesis of the siderophore staphyloferrin B. It belongs to a class of siderophore synthases known as type B nonribosomal peptide synthase-independent synthases (NIS). Type B NIS enzymes recognize the delta-acid group of 2-oxoglutarate. The enzyme forms a 2-oxoglutarate adenylate intermediate prior to ligation.

[Orthologs]
  staphyloferrin B/achromobactin synthase (sbnC, acsA, K23375)

[History]
  EC 6.3.2.56 created 2019

[References]
  Cheung J et al. Molecular characterization of staphyloferrin B biosynthesis in Staphylococcus aureus. Mol Microbiol 74:594-608 (2009) PMID:19775248
